# UIMC1 (ubiquitin interaction motif containing 1)

Organism: Homo sapiens
Source: CollecTRI2
Regulator class: candidate transcription cofactor
Content: signed links from curated resources and from text mining of abstracts (ExTRI2); counts in brackets are statements of an increase or a decrease

Activated targets (8):
- BRCA1 (BRCA1 DNA repair associated): ExTRI2; PMID 18306035, 25252691, 20656689, 26781088, 23038782, 21406551
- CDKN2A (cyclin dependent kinase inhibitor 2A): ExTRI2; PMID 26748910
- ESR1 (estrogen receptor 1): ExTRI2; PMID 17311814, 17698038
- TFF1 (trefoil factor 1): ExTRI2; PMID 17311814
- CDH1 (cadherin 1): ExTRI2; PMID 26748910
- CDKN1A (cyclin dependent kinase inhibitor 1A): ExTRI2; PMID 26748910
- BCL2 (BCL2 apoptosis regulator): ExTRI2 (2 up, 0 down); PMID 30705591, 22573342
- ATM (ATM serine/threonine kinase): ExTRI2; PMID 29396516

Repressed targets (9):
- APAF1 (apoptotic peptidase activating factor 1): ExTRI2; PMID 30705591
- CASP3 (caspase 3): ExTRI2; PMID 30705591
- ZEB1 (zinc finger E-box binding homeobox 1): ExTRI2; PMID 26748910
- TNFSF10 (TNF superfamily member 10): ExTRI2; PMID 22573342
- MIR200C (microRNA 200c): ExTRI2 (1 up, 1 down); PMID 26748910
- BAX (BCL2 associated X, apoptosis regulator): ExTRI2 (0 up, 3 down); PMID 30705591, 22573342
- CYCS (cytochrome c, somatic): ExTRI2; PMID 30705591
- CASP8 (caspase 8): ExTRI2; PMID 22573342
- FAS (Fas cell surface death receptor): ExTRI2; PMID 30705591

Targets with no sign in the literature, given a positive sign by the database's default rules (2):
- TP53 (tumor protein p53): ExTRI2; PMID 19433585
- TRAIP (TRAF interacting protein): ExTRI2; PMID 26781088
